Organism: Homo sapiens
Source: UniProt family, family

Members (2):
1. ACP5, ACP7

Category: Metallophosphoesterase superfamily, Purple acid phosphatase